# CAMK1D
Organism: Homo sapiens

Complexes listed under this subunit:
1. CAMK1D x2 [PDB; PDB:2jc6, PDB:6t6f]